Organism: Salmonella choleraesuis (strain SC-B67)

Sub-pathway: D-glyceraldehyde 3-phosphate and acetaldehyde from 2-deoxy-alpha-D-ribose 1-phosphate
Step 1 of 2: Phosphopentomutase, gene deoB (SCH_4417), UniProt Q57G39, EC 5.4.2.7
  2-deoxy-alpha-D-ribose 1-phosphate = 2-deoxy-D-ribose 5-phosphate [RHEA:27658]
  alpha-D-ribose 1-phosphate = D-ribose 5-phosphate [RHEA:18793]
  Cofactors: Mn(2+)
  Location: Cytoplasm
  Evidence for the pathway: by sequence model

Pathway: 2-deoxy-D-ribose 1-phosphate degradation (carbohydrate degradation) in Salmonella choleraesuis (strain SC-B67).
